Curated chemical-gene interactions, Comparative Toxicogenomics Database
Organism: Chrysemys picta

Interactions in context:
- the compound binds to and results in increased activity of THRA protein (PMID 33049310)

Compound: 3,3',5-triiodothyroacetic acid (MeSH C010642)
